Mir5621 (MGI:MGI:5452341)
GO-CAM causal activity model. Organism: Mus musculus.

Annotated activities:
- Mir5621 acts causally upstream of or within cellular response to mechanical stimulus [direct assay: PMID 25959411]